A human disease entry

[Genes]
- LAMA2 (laminin subunit alpha 2)

[Pathways]
- Cytoskeleton in muscle cells (hsa04820)
- Integrin signaling (hsa04518)
- Focal adhesion (hsa04510)
- ECM-receptor interaction (hsa04512)
- PI3K-Akt signaling pathway (hsa04151)

[Networks]
- Cytoskeleton in muscle cells (nt06539)
- Integrin signaling (nt06548)

Name of this disease: Merosin-deficient congenital muscular dystrophy
KEGG disease H01958
Category: Nervous system disease; Musculoskeletal disease

Merosin-deficient congenital muscular dystrophy (MDC1A) is an autosomal recessive neuromuscular disorder caused by partial or total absence of laminin-2 (merosin) in the skeletal muscle. Clinical manifestations include severe muscle weakness, hypotonia at birth, and high creatine kinase (CK) levels.

[Parent group]
- Congenital muscular dystrophies (CMD/MDC)

[Classification]
- Human diseases in ICD-11 classification > 08 Diseases of the nervous system > Diseases of neuromuscular junction or muscle > Primary disorders of muscles > 8C70  Muscular dystrophy
- Pathway-based classification of diseases > Cellular processes > nt06548  Integrin signaling
- Pathway-based classification of diseases > Cellular processes > nt06539  Cytoskeleton in muscle cells

[Cross-references]
- ICD-11: 8C70.6
- MeSH: C537384
- OMIM: 607855

[References]
- D'Alessandro M et al. Is there selection in favour of heterozygotes in families with merosin-deficient congenital muscular dystrophy? Hum Genet 105:308-13 (1999) doi:10.1007/s004399900093
- Di Blasi C et al. LAMA2 gene analysis in congenital muscular dystrophy: new mutations, prenatal diagnosis, and founder effect. Arch Neurol 62:1582-6 (2005) doi:10.1001/archneur.62.10.1582
